# TDO2
Organism: Homo sapiens
Identifier: P48775
Protein name: Tryptophan 2,3-dioxygenase

Regulation collected from pathway and interaction resources:
NR3C1 (Glucocorticoid receptor) activates (majority of sources) or inhibits TDO2 [ExTRI, GEREDB, NTNU.Curated, SIGNOR; PMID 16272140, 17622221, 19003156]
AHR (Aryl hydrocarbon receptor) induces transcription of TDO2 [IntAct; PMID 25453901]
AR (Androgen receptor) regulates transcription of TDO2 [HTRIdb; PMID 20610535]
ESR1 (Estrogen receptor) induces transcription of TDO2 [IntAct; PMID 25453901]
FOXO1 (Forkhead box protein O1) induces transcription of TDO2 [TFactS; PMID 16492665]
GATA4 (Transcription factor GATA-4) represses transcription of TDO2 [ExTRI, SIGNOR; PMID 19003156]
YY1 (Transcriptional repressor protein YY1) induces transcription of TDO2 [TRRUST, DoRothEA confidence D; PMID 10580097]
Small molecules without a cited paper, each acts on TDO2: 5743 [CancerDrugsDB]
Binding partners, no direction known: ASMTL [HINT, HPRD, HuRI, IntAct, SPIKE; PMID 33961781, 16189514, 24722188, 25416956, 28514442, 32296183]; DPM1 [HINT, IntAct; PMID 25910212, 25416956]; MOB1A [HuRI, IntAct; PMID 25416956, 32296183]; NGB [HuRI, IntAct; PMID 25416956, 32296183]; NMNAT1 [HuRI, IntAct; PMID 24722188, 32296183]; SDCBP [HuRI, IntAct; PMID 24722188, 25416956, 32296183]; TDO2 [HINT, HuRI, IntAct; PMID 25066423, 27762317, 31682426, 32292562, 33373218, 24722188, 25416956, 32296183]

Intercellular roles and location: intracellular, receptor